2-amino-1-methyl-6-(4-hydroxyphenyl)imidazo(4,5-b)pyridine
Homo sapiens, Comparative Toxicogenomics Database, MeSH C077584

Interactions in context:
- [CYP1A1 protein results in increased metabolism of 2-amino-1-methyl-6-phenylimidazo(4,5-b)pyridine] which results in increased chemical synthesis of 2-amino-1-methyl-6-(4-hydroxyphenyl)imidazo(4,5-b)pyridine (PMID 17279779)
- [CYP1A2 protein results in increased metabolism of 2-amino-1-methyl-6-phenylimidazo(4,5-b)pyridine] which results in increased chemical synthesis of 2-amino-1-methyl-6-(4-hydroxyphenyl)imidazo(4,5-b)pyridine (PMID 17279779)
- [CYP1B1 protein results in increased metabolism of 2-amino-1-methyl-6-phenylimidazo(4,5-b)pyridine] which results in increased chemical synthesis of 2-amino-1-methyl-6-(4-hydroxyphenyl)imidazo(4,5-b)pyridine (PMID 17279779)
- [CYP2C19 protein results in increased metabolism of 2-amino-1-methyl-6-phenylimidazo(4,5-b)pyridine] which results in increased chemical synthesis of 2-amino-1-methyl-6-(4-hydroxyphenyl)imidazo(4,5-b)pyridine (PMID 17279779)
- [CYP2D6 protein results in increased metabolism of 2-amino-1-methyl-6-phenylimidazo(4,5-b)pyridine] which results in increased chemical synthesis of 2-amino-1-methyl-6-(4-hydroxyphenyl)imidazo(4,5-b)pyridine (PMID 17279779)
- SULT1A1 protein results in increased sulfation of 2-amino-1-methyl-6-(4-hydroxyphenyl)imidazo(4,5-b)pyridine (PMID 11181495)
- SULT1A3 protein results in increased sulfation of 2-amino-1-methyl-6-(4-hydroxyphenyl)imidazo(4,5-b)pyridine (PMID 11181495)
